One subsystem of iCstr1197FB23 (BioModels MODEL2304270003), a genome-scale metabolic model of Corynebacterium striatum: 18 reactions and 19 genes.

reaction | equation | compartment | EC | gene rule | PMID
Acetylornithine deacetylase | N2-Acetyl-L-ornithine + H2O => Acetate + L-Ornithine | default | 3.5.1.14, 3.5.1.16 | I6J27_12320 or I6J27_13345 or I6J27_06440 | -
Ornithine carbamoyltransferase | Carbamoyl phosphate + L-Ornithine <=> L-Citrulline + H+ + Phosphate | default | 2.1.3.3 | I6J27_09140 | -
Argininosuccinate synthase | L-Aspartate + ATP + L-Citrulline => AMP + N(omega)-(L-Arginino)succinate + H+ + Diphosphate | default | 6.3.4.5 | I6J27_09150 | -
Argininosuccinate lyase | N(omega)-(L-Arginino)succinate <=> L-Arginine + Fumarate | default | 4.3.2.1 | I6J27_09155 | -
Arginine deiminase | L-Arginine + H2O => L-Citrulline + Ammonium | default | 3.5.3.6 | I6J27_12895 | -
Arginase | L-Arginine + H2O => L-Ornithine + Urea | default | 3.5.3.1 | - | -
Ornithine transacetylase | N2-Acetyl-L-ornithine + L-Glutamate <=> N-Acetyl-L-glutamate + L-Ornithine | default | 2.3.1.35 | I6J27_09125 | -
Acetylglutamate kinase | N-Acetyl-L-glutamate + ATP => N-Acetyl-L-glutamyl 5-phosphate + ADP | default | 2.7.2.8 | I6J27_09130 | -
N-acetyl-g-glutamyl-phosphate reductase | N-Acetyl-L-glutamate 5-semialdehyde + NADP+ + Phosphate <=> N-Acetyl-L-glutamyl 5-phosphate + H+ + NADPH | default | 1.2.1.38 | I6J27_09120 | -
Urea carboxylase | ATP + Bicarbonate + Urea <=> ADP + Allophanate + H+ + Phosphate | default | 6.3.4.6 | - | -
Allophanate hydrolase | Allophanate + H2O + 3 H+ => 2 CO2 + 2 Ammonium | default | 3.5.1.54 | I6J27_13045 | -
N-acetylglutamate synthase | Acetyl-CoA + L-Glutamate => N-Acetyl-L-glutamate + CoA + H+ | default | 2.3.1.1 | - | -
Acetylornithine transaminase | N2-Acetyl-L-ornithine + 2-Oxoglutarate <=> N-Acetyl-L-glutamate 5-semialdehyde + L-Glutamate | default | 2.6.1.11 | I6J27_09135 | -
L-alanine transaminase | 2-Oxoglutarate + L-Alanine <=> L-Glutamate + Pyruvate | default | 2.6.1.2 | I6J27_11120 or I6J27_04475 | -
Aspartate transaminase | 2-Oxoglutarate + L-Aspartate <=> L-Glutamate + Oxaloacetate | default | 2.6.1.1 | I6J27_12850 or I6J27_04475 | -
Glutamine synthetase | ATP + L-Glutamate + Ammonium => ADP + L-Glutamine + H+ + Phosphate | default | 6.3.1.2 | I6J27_07110 or I6J27_06985 | -
Glutaminase | L-Glutamine + H2O => L-Glutamate + Ammonium | default | 1.4.1.13, 1.4.7.1, 3.5.1.2, 3.5.1.38, 4.3.3.6, 6.3.4.2, 6.3.5.2, 6.3.5.4, 6.3.5.5 | I6J27_05725 | -
Glutamate dehydrogenase (NADP) | L-Glutamate + H2O + NADP+ <=> 2-Oxoglutarate + H+ + NADPH + Ammonium | default | 1.4.1.13, 1.4.1.3, 1.4.1.4 | I6J27_07655 | -

Genes: I6J27_09130, I6J27_12320, I6J27_13345, I6J27_06440, I6J27_09135, I6J27_09120, I6J27_11120, I6J27_04475, I6J27_13045, I6J27_12895, I6J27_09155, I6J27_09150, I6J27_12850, I6J27_07110, I6J27_06985, I6J27_07655, I6J27_05725, I6J27_09140, I6J27_09125

Subsystem: Arginine biosynthesis